Organism: Histophilus somni (strain 129Pt) (Haemophilus somnus)

Member: L-fucose mutarotase, gene fucU (HS_1450), UniProt Q0I5M5, EC 5.1.3.29
  alpha-L-fucose = beta-L-fucose [RHEA:25580]
  Location: Cytoplasm
  Evidence for the pathway: by sequence model

Pathway: L-fucose metabolism (carbohydrate metabolism) in Histophilus somni (strain 129Pt) (Haemophilus somnus).
